Digoxin
Gallus gallus, Comparative Toxicogenomics Database, MeSH D004077

Effects on cell and tissue processes:
- [Digoxin affects regulation of skeletal muscle contraction by neural stimulation via neuromuscular junction] which results in increased negative regulation of striated muscle contraction, in Neck Muscles (PMID 29174112)
- [Digoxin affects regulation of the force of skeletal muscle contraction] which results in increased positive regulation of striated muscle contraction, in Neck Muscles (PMID 29174112)
- Digoxin affects regulation of skeletal muscle contraction by neural stimulation via neuromuscular junction, in Neck Muscles (PMID 29174112)
- Digoxin affects regulation of the force of skeletal muscle contraction, in Neck Muscles (PMID 29174112)
